Organism: Mycolicibacterium gilvum (strain PYR-GCK) (Mycobacterium gilvum (strain PYR-GCK))

Sub-pathway: L-valine from pyruvate
Step 2 of 4: Ketol-acid reductoisomerase (NADP(+)), gene ilvC (Mflv_4237), UniProt A4TE07, EC 1.1.1.86
  (2R)-2,3-dihydroxy-3-methylbutanoate + NADP(+) = (2S)-2-acetolactate + NADPH + H(+) [RHEA:22068]
  (2R,3R)-2,3-dihydroxy-3-methylpentanoate + NADP(+) = (S)-2-ethyl-2-hydroxy-3-oxobutanoate + NADPH + H(+) [RHEA:13493]
  Cofactors: Mg(2+)
  Evidence for the pathway: by sequence model

Pathway: L-valine biosynthesis (amino-acid biosynthesis) in Mycolicibacterium gilvum (strain PYR-GCK) (Mycobacterium gilvum (strain PYR-GCK)).
